CD38 in the age of COVID-19: a medical perspective
CD38 in the age of COVID-19: a medical perspective. Alberto L. Horenstein, et al. Physiol Rev. 2021 Oct 1;101(4):1457-1486. PMC8313238, F5

Schematic model showing the potential role of CD38-mediated Ca2+ signals in COVID-19 pathogenesis. Severe acute respiratory syndrome coronavirus 2 (SARS-CoV-2) cell endocytosis depends on the angiotensin-converting enzyme 2 (ACE2) catalytic receptor (ACE2R) and proteolytic priming (i.e., TMPRSS2 peptidase) (shown in ). ANG II binds to the ANG II receptor (AT1R) to induce activation of either type II- or type III-CD38 catalytic receptor, which in turn stimulates Ca2+ release through 2-pore channel (TPC) and ryanodine receptor (RyR). Ca2+ influx through TRPM2 channels also cooperates to provide a high concentration of Ca2+ in the cytosol. The overload of cytosolic Ca2+ is involved in the activation of the 1) reactive oxygen species (ROS)/IFN-type I/IFN-stimulated genes (ISGs) metabolic sequence; 2) NF-κB via pathogen-associated molecular patterns (PAMPs)/Toll-like receptors (TLRs)/MyD88-dependent pathway; and 3) NLRP3 inflammasome. This sequence of events is proposed as the likely effects in COVID-19 that culminate in a cytokine storm and multiorgan fibrosis. Pharmacological interventions to control the CD38-dependent NAD+ metabolome are being proposed to create hurdles at different steps of SARS-CoV-2 infection. AT1R blockers (ARBs) and ACE inhibitor (ACEi) 1) block ANG II/AT1R activation; 2) increase expression of ACE2 (arrested by viral binding); and 3) induce ANG (1–7) to counterbalance the deleterious proinflammatory effects of ANG II/AT1R (see ). In parallel, CD38 activation by ANG II is reduced and consequently NAD+ levels are boosted. Similar effects might be obtained using CD38 inhibitors (CD38inh) or by means of NAD+ precursors supplied. The sACE2 acting as decoy-receptor blocks the viral entry. Therapeutic checkpoints are depicted as hypothesis driven but are based on observations in other viral infections, CD38-related diseases, and preliminary data on COVID-19 (see text). PARPs, poly(ADP-ribose)polymerases.

Candidate Homo sapiens genes, from OCR of the figure and alias matching: CD38, TMPRSS2, TLR7, MYD88, IL1B, NLRP3, TNF, CCL2, TRPM2
